Organisms with evidence: Cupriavidus sp. PS12
Source: MetaCyc
The source copy stores no step order; order and directions below are inferred from shared metabolites.

Reaction steps:
1. 1,3-dichlorobenzene + oxygen + NADH + H+ => (1R,2S)-3,5-dichlorocyclohexa-3,5-diene-1,2-diol + NAD+ (EC 1.14.12.26)
   enzyme: chlorobenzene dioxygenase, gene not recorded
   enzyme: 1,3-dichlorobenzene dioxygenase, gene not recorded
   enzyme: 1,3-dichlorobenzene dioxygenase [Cupriavidus sp. PS12], encoded by tecA2 (O24677) + tecA1 (O24676) + tecA3 (O24678) + tecA4 (O24679)
2. (1R,2S)-3,5-dichlorocyclohexa-3,5-diene-1,2-diol + NAD+ => 3,5-dichlorocatechol + NADH + H+ (EC 1.3.1.119)
   enzyme: 1,3-dichlorobenzene dihydrodiol dehydrogenase [Cupriavidus sp. PS12], encoded by tecB (O69264)
   enzyme: 1,3-dichlorobenzene cis-dihydrodiol dehydrogenase, gene not recorded

Genes (5): tecA2, tecA1, tecA3, tecA4, tecB

Pathway name: 1,3-dichlorobenzene degradation

Identifier: PWY-6081
Pathway class: Chlorobenzene Degradation
Expected taxonomic range: Bacteria
